Reaction: Phosphatidylinositol(16:1(9Z)/16:1(9Z)) (MNXM1093612) + ATP (MNXM3) = 1-Phosphatidyl-1D-myo-inositol 3-phosphate(16:1(9Z)/16:1(9Z)) (MNXM1093632) + ADP (MNXM40333)
Not balanced or not checked.

The same reaction in each source database:
- BiGG: ADP C10H12N5O10P2 + H+ + 1-Phosphatidyl-1D-myo-inositol 3-phosphate(16:1(9Z)/16:1(9Z)) = ATP C10H12N5O13P3 + Phosphatidylinositol(16:1(9Z)/16:1(9Z))

Names: Phosphatidylinositol 3-kinase (16:1(9Z)/16:1(9Z))

Source identifiers: BiGG PIP3K_HDE_HDE_c
MetaNetX MNXR160758
